MNXR157136: Exchange of Tetradecenoyl Carnitine

Reaction: (5Z)-tetradecenoylcarnitine (MNXM172827) [side 1] = (5Z)-tetradecenoylcarnitine (MNXM172827) [side 2]
Mass and charge balanced. Transport between compartments.

The same reaction in each source database:
- BiGG EX_tetdece1crn_e (Exchange of Tetradecenoyl Carnitine): Tetradecenoyl Carnitine [model boundary] = Tetradecenoyl Carnitine [extracellular]
- BiGG TETDECE1CRNe (Transport of Tetradecenoyl Carnitine into Extra Cellular Space): Tetradecenoyl Carnitine [extracellular] = Tetradecenoyl Carnitine [cytosol]
- VMH TETDECE1CRNe: tetradecenoyl carnitine [cytosol] => tetradecenoyl carnitine [extracellular]
- VMH TETDECE1CRNtr: tetradecenoyl carnitine [extracellular] => tetradecenoyl carnitine [cytosol]
